Retinol-binding protein 1 (gene RBP1, UniProt P09455, HMDBP02108, locus 3q23); also called CRBP, CRBP-I, Cellular retinol-binding protein, Cellular retinol-binding protein I

Organism: Homo sapiens
Type: enzyme
Location: Cytoplasm
General function: Involved in binding
Specific function: Intracellular transport of retinol
Domains: Lipocalin (PF00061)

Associated metabolites:
Acitretin (PMID 8375617)

Gene Ontology:
Function: transporter activity; binding; lipid binding
Process: establishment of localization; transport

References:
PMID 15489334, PMID 2992469, PMID 3356192, PMID 2856408, PMID 11274389